Organism: Craterostigma plantagineum (Blue gem) (Torenia plantagineum)

Sub-pathway: sucrose from D-fructose 6-phosphate and UDP-alpha-D-glucose
Step 1 of 2: Probable sucrose-phosphate synthase 1, gene SPS1, UniProt O04932, EC 2.4.1.14
  beta-D-fructose 6-phosphate + UDP-alpha-D-glucose = sucrose 6(F)-phosphate + UDP + H(+) [RHEA:22172]
  Regulation: Activity is regulated by phosphorylation and moderated by concentration of metabolites and light.
Step 1 of 2: Probable sucrose-phosphate synthase 2, gene SPS2, UniProt O04933, EC 2.4.1.14
  beta-D-fructose 6-phosphate + UDP-alpha-D-glucose = sucrose 6(F)-phosphate + UDP + H(+) [RHEA:22172]
  Regulation: Activity is regulated by phosphorylation and moderated by concentration of metabolites and light.
  Function: Plays a role in photosynthetic sucrose synthesis by catalyzing the rate-limiting step of sucrose biosynthesis from UDP-glucose and fructose- 6-phosphate. Involved in the regulation of carbon partitioning in the leaves of plants. May regulate the synthesis of sucrose and therefore play a major role as a limiting factor in the export of photoassimilates out of the leaf. Plays a role for sucrose availability that is essential for plant growth and fiber elongation (By similarity).

Pathway: sucrose biosynthesis (glycan biosynthesis) in Craterostigma plantagineum (Blue gem) (Torenia plantagineum).
